Kinase: PRKCG (protein kinase C gamma)
Species: Oryctolagus cuniculus
Database: PhosphoSitePlus kinase-substrate dataset
Notation: residue and position, then seven residues on each side, with modifiable residues in lower case

Substrates (1):
- CACNA1C (calcium voltage-gated channel subunit alpha1 C): S1928 ASLGRRAsFHLECLK in CAC1F_C (in vitro, human kinase); S533 RIsKSKFsRYWRRWN (in vitro, human kinase); S528 ARLAHRIsKSKFsRY (in vitro, human kinase); S1674 QGLVGKPsQRNALSL (in vitro, human kinase)
